Complex: PTH1R-TGFBR2 complex, PTH-induced
Species: Homo sapiens
Database: CORUM
Description: Parathyroid hormone (PTH) regulates calcium homeostasis and bone metabolism by activating PTH type I receptor (PTH1R). Transforming growth factor (TGF)-beta type II receptor (TbetaRII) forms an endocytic complex with PTH1R in response to PTH and regulates signalling by PTH and TGF-beta. TbetaRII directly phosphorylates the PTH1R cytoplasmic domain, which modulates PTH-induced endocytosis of the PTH1R-TbetaRII complex (PMID: 20139972).
Functions: G protein-coupled receptor signaling pathway; bone remodeling
Drugs: Parathyroid hormone (PTH) regulates calcium homeostasis and bone metabolism by activating PTH type I receptor (PTH1R). Transforming growth factor (TGF)-beta type II receptor (TbetaRII) forms an endocytic complex with PTH1R in response to PTH (PMID: 20139972).
Cell line: HEK293 cells
Purification: coimmunoprecipitation
Reference: PMID 20139972

Subunits (2):
- PTH1R (parathyroid hormone 1 receptor): Parathyroid hormone/parathyroid hormone-related peptide receptor
- TGFBR2 (transforming growth factor beta receptor 2): TGF-beta receptor type-2
